Organism: Homo sapiens

## Subunits
Checkpoint protein HUS1 (HUS1, UniProt O60921). Component of the 9-1-1 cell-cycle checkpoint response complex that plays a major role in DNA repair. The 9-1-1 complex is recruited to DNA lesion upon damage by the RAD17-replication factor C (RFC) clamp loader complex. Acts then as a sliding clamp platform on DNA for several proteins involved in long-patch base excision repair (LP-BER). The 9-1-1 complex stimulates DNA polymerase beta (POLB) activity by increasing its affinity for the 3'-OH end of the primer-template and stabilizes POLB to those sites where LP-BER proceeds; endonuclease FEN1 cleavage activity on substrates with double, nick, or gap flaps of distinct sequences and lengths; and DNA ligase I (LIG1) on long-patch base excision repair substrates. The 9-1-1 complex is necessary for the recruitment of RHNO1 to sites of double-stranded breaks (DSB) occurring during the S phase.
DNA ligase 1 (LIG1, UniProt P18858), EC 6.5.1.1. DNA ligase that seals nicks in double-stranded DNA during DNA replication, DNA recombination and DNA repair.
Cell cycle checkpoint protein RAD1 (RAD1, UniProt O60671), EC 3.1.11.2. Component of the 9-1-1 cell-cycle checkpoint response complex that plays a major role in DNA repair. The 9-1-1 complex is recruited to DNA lesion upon damage by the RAD17-replication factor C (RFC) clamp loader complex. Acts then as a sliding clamp platform on DNA for several proteins involved in long-patch base excision repair (LP-BER). The 9-1-1 complex stimulates DNA polymerase beta (POLB) activity by increasing its affinity for the 3'-OH end of the primer-template and stabilizes POLB to those sites where LP-BER proceeds; endonuclease FEN1 cleavage activity on substrates with double, nick, or gap flaps of distinct sequences and lengths; and DNA ligase I (LIG1) on long-patch base excision repair substrates. The 9-1-1 complex is necessary for the recruitment of RHNO1 to sites of double-stranded breaks (DSB) occurring during the S phase. Isoform 1 possesses 3'->5' double stranded DNA exonuclease activity.
Cell cycle checkpoint control protein RAD9A (RAD9A, UniProt Q99638), EC 3.1.11.2. Component of the 9-1-1 cell-cycle checkpoint response complex that plays a major role in DNA repair. The 9-1-1 complex is recruited to DNA lesion upon damage by the RAD17-replication factor C (RFC) clamp loader complex. Acts then as a sliding clamp platform on DNA for several proteins involved in long-patch base excision repair (LP-BER). The 9-1-1 complex stimulates DNA polymerase beta (POLB) activity by increasing its affinity for the 3'-OH end of the primer-template and stabilizes POLB to those sites where LP-BER proceeds; endonuclease FEN1 cleavage activity on substrates with double, nick, or gap flaps of distinct sequences and lengths; and DNA ligase I (LIG1) on long-patch base excision repair substrates. The 9-1-1 complex is necessary for the recruitment of RHNO1 to sites of double-stranded breaks (DSB) occurring during the S phase. RAD9A possesses 3'->5' double stranded DNA exonuclease activity. Its phosphorylation by PRKCD may be required for the formation of the 9-1-1 complex.

Enzyme or complex: LIG1-9-1-1 complex